Predicted human protein complexes, hu.MAP 2.0, confidence level 2 of 5 (1 is the highest)

Complex 05620: AMMECR1L, PGGT1B, MACF1
Complex 05628: DHX16, GPKOW
Complex 05630: AKR1D1, GSTO1, ENO3
Complex 05640: ZBTB7B, P4HA3
Complex 05643: UBE2V1, BPNT1, PGLS
Complex 05653: RACK1, WIPI1
Complex 05655: EFHD2, ENSA
Complex 05667: SUPT4H1, SUPT5H
Complex 05671: NEUROD1, TCF12, TCF3
Complex 05675: PPP1R11, PPP1R7
Complex 05677: WDR36, WDR3, TBL3, PWP2
Complex 05679: EIF2S1, EIF2S3
Complex 05683: SLC35D3, GPCPD1
Complex 05692: TOMM20L, ATXN3
Complex 05702: FPGS, ANK3
Complex 05703: POLR2I, RPRD1B, POLR2H, POLR2L, POLR2D, POLR2F, POLR2G, POLR2E, RPAP2, GPN3, GPN1
Complex 05707: TBC1D10A, ALDH5A1, PPIL2, FGL1, NAXD
Complex 05711: SRSF1, SRSF3, SRSF9, SRRM1
Complex 05713: RGPD5;RGPD6, RGPD3, KPNA4, SUMO1, KPNA3, RCC1
Complex 05723: FBXL15, SKP1
Complex 05729: GART, PCCA
Complex 05730: C7orf50, DDX50, DDX21
Complex 05736: C19orf25, KNTC1, ZW10
Complex 05741: HOXB5, HOXC4
Complex 05745: NTAN1, RIPK1
Complex 05747: LRCH1, LRCH2, DOCK6, LRCH3, DOCK8, DOCK7
Complex 05754: PSMF1, FBXO7
Complex 05757: ITGB1, ITGAV
Complex 05761: NEDD8, TKT
Complex 05777: CAPNS2, CAST
Complex 05780: UBE2V1, BPNT1
Complex 05781: RAB40B, RAB40C
Complex 05787: INTS12, INTS1
Complex 05796: DIXDC1, CCSER2, NDEL1, NDE1
Complex 05798: PCDHGB2, PCDHGB1, PCDHGB5, PCDHB2, CDH3
Complex 05804: SLAIN2, CKAP5
Complex 05809: UBE2V2, UBE2N
Complex 05810: TSSC4, EAPP, AAR2, ECD
Complex 05811: AGXT2, GPT2
Complex 05819: POLD2, POLD4, POLD1